fryBC-ypdFE-fryA
Escherichia coli K-12 MG1655, RegulonDB 14.5

Location: 2501990-2508242, reverse strand
Promoter sequences: the transcription start is the capital letter

Genes in order:
1. fryB (b2387): putative PTS enzyme IIB component FryB
2. fryC (b2386): putative PTS enzyme IIC component FryC
3. ypdF (b2385): aminopeptidase YpdF
4. ypdE (b2384): aminopeptidase YpdE
5. fryA (b2383): putative PTS multiphosphoryl transfer protein FryA

Transcription units:
- fryB, fryC, ypdF, ypdE, fryA. Weak evidence.
